# kshv-miR-K12-5-3p

Organism: Homo sapiens
Source: miRTarBase
Content: experimentally tested microRNA to target interactions; genes are those of the organism named

Repressed targets with strong evidence (1):
- BCLAF1 (BCL2 associated transcription factor 1): Luciferase reporter assay, Other (site UGUGUAUGUGUACCUUUCAGCAUCCUAGGAAUUU, UGUGUAUGUGUACCUUUCAGuAcgacAGGAAUUU); PMID 19098914
